Possible Homo sapiens genes, matched automatically to the figure's text: TLR8, TLR7, IRF3, IRF7, MYD88, TRAF6

Caption: (a) Cells that are reported to express TLR8 under basal conditions; (b) TLR7 and TLR8 signaling pathways have the common adaptor protein MyD88. IFN-α expression after TLR7 can be achieved by forming the complex MyD88-IRF7 or by the activation of IRF7 via TRAF6. TRAF6 also activates AP-1 and weakly NF-kB, promoting inflammatory cytokine expression. TLR8 induces a more potent inflammatory cytokine response than TLR7 via the activation of TRAF6-NF-kB pathway, while the induction of IFN-b by TLR8 is achieved through the activation of the IRF3/7 pathway. Created with BioRender.com. (Accessed on 17 December 2021.)
Paper: The Relevance of TLR8 in Viral Infections. Iván Martínez-Espinoza, et al. Pathogens. 2022 Feb;11(2):134. PMC8877508, F1
Pathway figure: Relevance of TLR8 in Viral Infections
